Reaction catalysed:
- a 14alpha-methyl steroid + 6 reduced [2Fe-2S]-[ferredoxin] + 3 O2 + 5 H(+) = a Delta(14) steroid + formate + 6 oxidized [2Fe-2S]-[ferredoxin] + 4 H2O
Rhea reactions: a 14alpha-methyl steroid + 6 reduced [2Fe-2S]-[ferredoxin] + 3 O2 + 5 H(+) = a Delta(14) steroid + formate + 6 oxidized [2Fe-2S]-[ferredoxin] + 4 H2O (RHEA:56752)
Cofactors recorded on its proteins: heme b (4)

Swiss-Prot proteins (4 in 4 organisms):
- Mycobacterium bovis (strain ATCC BAA-935 / AF2122/97): cyp51 (P0A513)
- Mycobacterium tuberculosis (strain ATCC 25618 / H37Rv): cyp51 (P9WPP9)
- Mycobacterium tuberculosis (strain CDC 1551 / Oshkosh): cyp51 (P9WPP8)
- Mycolicibacterium vanbaalenii (strain DSM 7251 / JCM 13017 / BCRC 16820 / KCTC 9966 / NRRL B-24157 / PYR-1) (Mycobacterium vanbaalenii): cyp51 (Q5IZM4)

This is EC 1.14.15.36, sterol 14alpha-demethylase (ferredoxin).
Other names: CYP51
Class: Oxidoreductases (EC 1.-.-.-) > Acting on paired donors, with incorporation or reduction of molecular oxygen. The oxygen incorporated need not be derived from O2 (EC 1.14.-.-) > With reduced iron-sulfur protein as one donor, and incorporation of one atom of oxygen (EC 1.14.15.-)
Comments:
- A cytochrome P450 (heme-thiolate) protein found in several bacterial species.
- The enzyme, which is involved in sterol biosynthesis, catalyzes a hydroxylation and a reduction of the 14alpha-methyl group, followed by a second hydroxylation, resulting in the elimination of formate and formation of a 14(15) double bond.
- The enzyme from Methylococcus capsulatus is fused to the ferredoxin by an alanine-rich linker. cf. EC 1.14.14.154.
